MNXR150798: aflatoxin B synthase

Reaction: CO2 (MNXM13) + 2 an oxidized flavin (MNXM729100) + methanol (MNXM729799) + aflatoxin B1 (MNXM735258) + H2O (WATER) = 8-O-methylsterigmatocystin (MNXM3522) + 2 a reduced flavin (MNXM728238) + 2 O2 (MNXM735438)
Not balanced or not checked.
Compounds:
- CO2 (MNXM13; chebi:16526), CO2, charge 0, SMILES O=C=O
- an oxidized flavin (MNXM729100; chebi:60531), C12H8N4O2*, charge -1, SMILES [*]N1C2=CC(C)=C(C)C=C2N=C2C(=O)[N-]C(=O)N=C21
- methanol (MNXM729799; chebi:17790), CH4O, charge 0, SMILES [H]OC([H])([H])[H]
- aflatoxin B1 (MNXM735258; chebi:2504), C17H12O6, charge 0, SMILES COC1=C2C3=C(C(=O)CC3)C(=O)OC2=C2C(=C1)O[C@H]1OC=C[C@@H]21
- H2O (WATER; mnx:WATER), H2O, charge 0, SMILES [H]O[H]
- 8-O-methylsterigmatocystin (MNXM3522; chebi:18171), C19H14O6, charge 0, SMILES COC1=C2C(=O)C3=C(OC)C=C4O[C@H]5OC=C[C@H]5C4=C3OC2=CC=C1
- a reduced flavin (MNXM728238; chebi:62787), C12H11N4O2*, charge 0, SMILES [*]N1C2=CC(C)=C(C)C=C2NC2=C1NC(=O)NC2=O
- O2 (MNXM735438; chebi:15379), O2, charge 0, SMILES O=O
EC numbers: 1.14.14.117 (aflatoxin B synthase)

The same reaction in each source database:
- MetaCyc RXN-9497: 8-O-methylsterigmatocystin + 2 a reduced [NADPH-hemoprotein reductase] + 2 dioxygen => aflatoxin B1 + 2 an oxidized [NADPH-hemoprotein reductase] + H2O + CO2 + methanol
